Pathway figure: Therapeutic effects of EVs in the treatment of inhalation-induced lung injury
Paper: The Application and Challenges of Stem Cell-Derived Extracellular Vesicles in Inhalation Lung Injury. Dandan Ling, et al. Int J Nanomedicine. 2026;21(NA). PMC12998468, F4
Possible Homo sapiens genes, matched automatically to the figure's text: CD86, TNF, CCL7, CCL2, MPO

Caption: Schematic diagram of the therapeutic effects of EVs in the treatment of inhalation-induced lung injury. During the acute phase, EVs inhibit inflammatory cascades through multi-targeted interventions; during the chronic phase, they exert their effects by targeting and inhibiting signaling pathways such as TGF-β1/Smad3d; eNOS: endothelial nitric oxide synthase
